Synthetic pathway for the formation of SBoVaH, S2MoVaH, and S4MoVaH
o-Vanillin Derived Schiff Bases and Their Organotin(IV) Compounds: Synthesis, Structural Characterisation, In-Silico Studies and Cytotoxicity. Enis Nadia Md Yusof, et al. Int J Mol Sci. 2019 Feb;20(4):854. PMC6413231, S1
